Regulon: GEMM_RNA_motif regulon
Species: Shewanella sediminis HAW-EB3
Database: RegPrecise 3
Biological process: Second messenger response
Effector: Cyclic diguanylate
Regulator family: RF01051
Regulog: GEMM_RNA_motif - Shewanellaceae
Regulator type: RNA regulatory element
Size: 1 genes in 1 operons
Method: comparative genomics reconstruction; positions are relative to the first gene's start codon

Regulated operons:
- Ssed_3199. Element: TACGATAAAGGCAAA... at -193 (score 46.6). Genes: Ssed_3199: Hypothetical secreted protein.
